TSSK3 (testis-specific serine kinase 3)
Mus musculus, Phospho.ELM

Substrates and sites (1):
- Tssk3 (testis-specific serine kinase 3): S166 KVLPKSRRELSQTFCGSTAYA; PMID 16336268
